AmtR regulon
Clavibacter michiganensis subsp. michiganensis NCPPB 382, RegPrecise 3

Biological process: Nitrogen metabolism
Effector: GlnK-AMP, signal transduction protein
Regulator family: TetR
Regulator locus tag: CMM_0119
Regulog: AmtR - Micrococcineae
Regulator type: Transcription factor
Regulation mode: repressor
Size: 5 genes in 1 operons
Method: comparative genomics reconstruction; positions are relative to the first gene's start codon

Regulated operons:
Operon uctT-amt1-amt2-ucaA-amtR
  Site: AATACCTATCGCTCGATAGATACT at -87 (score 5.2)
  uctT (CMM_0123): Urea carboxylase-related transporter, Amino acid permease family
  amt1 (CMM_0122): Urea carboxylase-related aminomethyltransferase (EC 2.1.2.10)
  amt2 (CMM_0121): Urea carboxylase-related aminomethyltransferase (EC 2.1.2.10)
  ucaA (CMM_0120): Urea carboxylase (EC 6.3.4.6)
  amtR (CMM_0119): Transcriptional regulator of urea utilization, TetR family
